One subsystem of iECB_1328, a genome-scale metabolic model of Escherichia coli B str. REL606: 2 reactions and 4 genes.

reaction | equation | compartment | EC | gene rule | PMID
Penicillin transport via outer membrane porin | Penicillin G [extracellular space] ⇌ Penicillin G [periplasm] | several | - | phoE [ECB_00238] or ompF [ECB_00933] or ompN [ECB_01348] or ompC [ECB_02142] | -
6 aminopenicillanic acid transport via outer membrane porin | 6 Aminopenicillanic acid [extracellular space] ⇌ 6 Aminopenicillanic acid [periplasm] | several | - | phoE [ECB_00238] or ompF [ECB_00933] or ompN [ECB_01348] or ompC [ECB_02142] | -

Genes: phoE, ompF, ompN, ompC

Subsystem: penicillin breakdown